Pathway figure: Schematic representation of the normal immune response and the different steps where M
Paper: Vaccines for Tuberculosis: Novel Concepts and Recent Progress. T. Mark Doherty, et al. Clin Microbiol Rev. 2005 Oct;18(4):687-702. PMC1265910, F1
Candidate Homo sapiens genes, from OCR of the figure and alias matching: IL12B, IL12A, TNF, IL18

Caption: Schematic representation of the normal immune response and the different steps where M. tuberculosis intervenes. The Th1 immune response to M. tuberculosis is central to immunity to the pathogen, and the IFN-γ and IL-12 pathway stimulated by proinflammatory factors induced by mycobacterial cell wall lipids is essential for macrophage activation, resulting in lysosome maturation and bacterial killing. M. tuberculosis counteracts this by manipulating the cytokine response through induction of inhibitory Th2 cytokines (IL-4 and IL-10), affecting production of IL-12 themselves, and by modulating the activity of receptor-associated transcription factors such as Stat1. The immune response is also modulated by factors that interfere with antigen-specific responses (by either blocking presentation of antigen or, conversely, promoting immune responses to nonprotective antigens). At the same time, M. tuberculosis deploys an impressive armory of genes to interfere with phagocytosis and lysozyme maturation and function of antigen-presenting cells.
